Text mining of the figure suggests these Homo sapiens genes: SHC2, PVALB, GNG3, ATF5, GNB1, ACADVL, METAP2, PLD2, INSIG2, LTB4R, IL24, INSIG1, PPP1R15A, SLK

Caption: MCF10A Pathway 2 affected by TFIIS knockdown. The figure represents MCF10A pathways 2 derived from the Ingenuity® Systems program, which maintains a copyright on the image networks. Labeling of the network is similar to that of figure 8.
Paper: Knockdown of TFIIS by RNA silencing inhibits cancer cell proliferation and induces apoptosis. Kyle Hubbard, et al. BMC Cancer. 2008;8:133-133. PMC2390572, Figure 10
Pathway figure: MCF10A Pathway 2 affected by TFIIS knockdown
